Fe-Mo cofactor biosynthesis in Mesorhizobium japonicum (strain LMG 29417 / CECT 9101 / MAFF 303099) (Mesorhizobium loti (strain MAFF 303099))

Class: Cofactor biosynthesis

Member: Nitrogenase iron-molybdenum cofactor biosynthesis protein NifE, gene nifE (mlr5908), UniProt Q98AP4
  Function: This protein may play a role in the biosynthesis of the prosthetic group of nitrogenase (FeMo cofactor).
Member: Nitrogenase iron-molybdenum cofactor biosynthesis protein NifN, gene nifN (mlr5909), UniProt Q98AP3
  Function: This protein may play a role in the biosynthesis of the prosthetic group of nitrogenase (FeMo cofactor).
